microRNA: hsa-miR-6832-3p
Species: Mus musculus
Database: miRTarBase
Content: experimentally tested microRNA to target interactions; genes are those of the organism named

Weak evidence from HITS-CLIP聽, PMID 24038734 (1):
- Thbs1 (thrombospondin 1)
